Pathway figure: Palbociclib as an early-line treatment for Japanese patients with hormone receptor–positive/human epidermal growth factor receptor 2–negative advanced breast cancer: a review of clinical trial and real-world data
Paper: Palbociclib as an early-line treatment for Japanese patients with hormone receptor–positive/human epidermal growth factor receptor 2–negative advanced breast cancer: a review of clinical trial and real-world data. Norikazu Masuda, et al. Int J Clin Oncol. 2021;26(12):2179-2193. PMC8580935, F1
Text mining of the figure suggests these Homo sapiens genes: TAM, MTOR, SPOP

Caption: Mechanism of action of palbociclib [, , , –]. Panel A shows how the CDK4/6:cyclin D1 complex phosphorylates not only the retinoblastoma protein, which releases the E2F transcription factor, driving progression from the G1 to the S phase of the cell cycle, but also FOXM1 (activates the expression of other cell-cycle genes), MEP50 (p53 signaling pathway), PFK1 and PKM2 (glycolytic enzymes), and SPOP (ubiquitin ligase subunit) that helps with PD-L1 degradation [, , ]. CDKs and cyclins have been shown to be dysregulated in breast cancer cells []. However, studies have shown that inhibition of CDK4/6 activity (e.g., with palbociclib) halts cell-cycle progression and prevents tumor cell division (Panel B) []. Furthermore, inhibition of CDK4/6:cyclin D1 activity by palbociclib may activate an immune response by promoting immune-related gene expression through activation of enhancers, PD-L1 expression, or antigen presentation [, ]. Thus, drugs that inhibit CDK4/6:cyclin D1 activity became a focus of breast cancer treatment. Findings from a preclinical study evaluating the growth inhibitory effects of a CDK4/6 inhibitor across a panel of molecularly characterized breast cancer cell lines identified the most potent activity in cell lines that were estrogen receptor (ER)‒positive (ER+) and HER2‒ amplified []. Panel C shows the binding capacity of palbociclib to each CDK complex (IC50 by cell-free assay) []. Dashed lines represent outcomes after CDK4/6:cyclin D1 inhibition. AP-1 activator protein-1; CCNB1 cyclin B1; CDK cyclin-dependent kinase; DNMT1 DNA methyltransferase 1; dsRNA double-stranded RNA; ER estrogen receptor; ERV endogenous retrovirus genes; FOXM1 forkhead box protein M1 transcription factor; IC50 half maximal inhibitory concentration; IFN interferon; NR not reported; M mitosis; MDM4 p53 regulator; MEP50 methylosome protein 50; mTOR mammalian target of rapamycin; P phosphorylated; p53 tumor protein 53; PKL1 polo-like kinase 1; PD-L1 programmed death-ligand 1; PFK1 6-phosphofructokinase; PI3K phosphatidylinositol-3-kinase; PKM2 pyruvate kinase M2; PRMT5 protein arginine methyltransferase 5; Rb retinoblastoma; RTK receptor tyrosine kinase; SPOP speckle-type POZ protein
